Ortholog: N-acetylglucosamine repressor
KEGG ortholog K02565
Symbol: nagC

Functional classification
  KEGG Orthology (KO) > Brite Hierarchies > Protein families: genetic information processing > Transcription factors
  Transcription factors > Prokaryotic type > Other transcription factors > Others

Genes in model organisms
  Escherichia coli K-12 MG1655: nagC

Cross-references
  COG: COG1940

References
  Plumbridge JA. Sequence of the nagBACD operon in Escherichia coli K12 and pattern of transcription within the nag regulon. Mol Microbiol 3:505-15 (1989) PMID:2668691
